MNXR205471: reaction in the MetaNetX namespace

Reaction: (13Z)-eicosenoyl-CoA (MNXM146661) [side 1] + H(+) (MNXM1) [side 2] + ADP (MNXM40333) [side 2] + phosphate (MNXM9) [side 2] = (13Z)-eicosenoyl-CoA (MNXM146661) [side 2] + ATP (MNXM3) [side 2] + H2O (WATER) [side 2]
Mass and charge balanced. Transport between compartments.

The same reaction in each source database:
- VMH HMR_3017: Water [cytosol] + ATP [cytosol] + 13Z-Eicosenoyl Coenzyme A [cytosol] => h [cytosol] + ADP [cytosol] + hydrogenphosphate [cytosol] + 13Z-Eicosenoyl Coenzyme A [peroxisome]
